Pathway figure: Schematic illustration of the main metabolic pathways based on the proteins identified in the citrus pulp chromoplasts
Paper: A proteomic analysis of the chromoplasts isolated from sweet orange fruits [Citrus sinensis (L.) Osbeck]. Yunliu Zeng, et al. J Exp Bot. 2011 Nov;62(15):5297-5309. PMC3223033, F6
Text mining of the figure suggests these Homo sapiens genes: F2, F9, F10

Caption: Schematic illustration of the main metabolic pathways based on the proteins identified in the citrus pulp chromoplasts. Metabolic pathway reconstruction was performed using the PlantCyc database (http://www.gramene.org/pathway/). Identified pathways were numbered according to column (A) in Supplementary Table S1 at JXB online, and are depicted by solid lines. Missing pathways are shown by broken lines, and missing proteins are indicated by abbreviations of the protein plus #. Different coloured lines represent different biochemical reactions: pink, isoprenoid metabolism; purple, pathway of lipoxygenase; red, glycolysis pathway; blue, amino acid metabolism; lawn green, pentose phosphate cycle; bright green, pyruvate cycle; black, other pathways. DOXP, 1-deoxy-D-xylulose 5-phosphate; MEP, 2-C-methylerythritol 4-phosphate; CDP-ME, 4-diphosphocytidyl-2-C-methylerythritol; CDP-MEP, 4-diphosphocytidyl-2-C-methyl-D-erythritol 2-phosphate; MEcPP, 2-C-methyl-D-erythritol 2,4-cyclopyrophosphate; HMB-PP, (E)-4-hydroxy-3-methyl-but-2-enyl pyrophosphate; IPP, isopentenylpyrophosphate; DMAPP, dimethylallyl pyrophosphate; HDR, 4-hydroxy-3-methylbut-2-enyl diphosphate reductase; DXS, 1-deoxyxylulose-5-phosphate synthase; ispD, 4-diphosphocytidyl-2C-methyl-D-erythritol synthase; psy, phytoene synthase; Pds, phytoene desature; GGPP, geranylgeranyl diphosphate; ϵ-OHase, epsilon-carotene hydroxylase; ABA, abscisic acid; D-G-6P, D-glucose-6- phosphate; F-1, 6-bp, frucose-1, 6-bisphosphate; D-X-5P, D-xylulose-5 phosphate; D-E-4p, D-erythrose-4- phosphate; D-R-5p, D-ribose-5- phosphate.
